Pathway: Mycotoxin biosynthesis
Organism: Fungal sp. (strain NRRL 50135)

Class: Mycotoxin biosynthesis

Member: Diels-Alderase gNR600, gene gNR600, UniProt A0A089GT80, EC 5.5.1.-
  Function: Diels-Alderase; part of the gene cluster that mediates the biosynthesis of pyrrolocin, a bright yellow trans-fused decalin-containing tetramic acid with antimicrobial activity (PubMed:25226362, PubMed:25351193). The PKS module of prlS together with the enoylreductase prlC catalyze the formation of the polyketide unit which is then conjugated to L-serine by the condensation domain of the prlS NRPS module (PubMed:25226362). Diels-Alderase gNR600 is involved in endo-selective Diels-Alder cycloaddition to form the decalin ring (By similarity). Subsequent methylation is carried leads to pyrrolocin A (PubMed:25226362). The methyltransferase involved in that last step has not been identified yet and is probably located outside of the prl cluster (PubMed:25226362).
  Evidence for the pathway: curator inference (PMID:25226362)
Member: Trans-enoyl reductase prlC, gene prlC, UniProt A0A089FS99, EC 1.-.-.-
  Function: Trans-enoyl reductase; part of the gene cluster that mediates the biosynthesis of pyrrolocin, a bright yellow trans-fused decalin-containing tetramic acid with antimicrobial activity (PubMed:25226362, PubMed:25351193). The PKS module of prlS together with the enoylreductase prlC catalyze the formation of the polyketide unit which is then conjugated to L-serine by the condensation domain of the prlS NRPS module (PubMed:25226362). Diels-Alderase gNR600 is involved in endo-selective Diels-Alder cycloaddition to form the decalin ring (By similarity). Subsequent methylation is carried leads to pyrrolocin A (PubMed:25226362). The methyltransferase involved in that last step has not been identified yet and is probably located outside of the prl cluster (PubMed:25226362).
  Evidence for the pathway: experimental (PMID:25226362)
Member: Hybrid PKS-NRPS synthetase prlS, gene prlS, UniProt A0A089FSA4, EC 2.3.1.-, 6.3.2.-
  Function: Hybrid PKS-NRPS synthetase; part of the gene cluster that mediates the biosynthesis of pyrrolocin, a bright yellow trans-fused decalin-containing tetramic acid with antimicrobial activity (PubMed:25226362, PubMed:25351193). The PKS module of prlS together with the enoylreductase prlC catalyze the formation of the polyketide unit which is then conjugated to L-serine by the condensation domain of the prlS NRPS module (PubMed:25226362). Diels-Alderase gNR600 is involved in endo-selective Diels-Alder cycloaddition to form the decalin ring (By similarity). Subsequent methylation is carried leads to pyrrolocin A (PubMed:25226362). The methyltransferase involved in that last step has not been identified yet and is probably located outside of the prl cluster (PubMed:25226362).
  Evidence for the pathway: experimental (PMID:25226362)
